Text mining of the figure suggests these Homo sapiens genes: CTNNB1, SOX9, HMGA1, SP1, AXIN1, TRIM65, TRPM2-AS, CCND1, INSR, MT-CO2

Caption: Regulatory network of HMGA1 in the digestive system. Liver cancer: TCF-4 enhances the transcriptional activity of HMGA1 and causes resistance to paclitaxel. HMGA1 acts on E3 ubiquitin ligase TRIM65 to activate the β-catenin pathway. Gastric cancer: HMGA1 and c-Myc form positive feedback in the regulation of glycolysis, and miR-195 negatively regulates HMGA1 to cause resistance to 5-FU. Colorectal cancer: HMGA1 upregulates the expression of CTNNB1, SAC and Sox9 to maintain the self-renewal of colon cancer cells. Pancreatic cancer, HMGA1 participates in the regulation of the cell cycle by interacting with the nucleoprotein complexes formed by SP1, AP2 and C/EBPh. Metformin can also indirectly participate in the regulation of HMGA1 to inhibit the progression of colorectal cancer. In addition, HMGA1 can increase the expression of COX-2 and promote pancreatic tumorigenesis.
Paper: High Mobility Group A1 (HMGA1): Structure, Biological Function, and Therapeutic Potential. Lu Wang, et al. Int J Biol Sci. 2022;18(11):4414-4431. PMC9295051, F3
Pathway figure: High Mobility Group A1 (HMGA1): Structure, Biological Function, and Therapeutic Potential
